# PIGU deficiency
KEGG variant 128869v1, Homo sapiens
Type: Loss of function
Gene: PIGU  phosphatidylinositol glycan anchor biosynthesis class U

[Variations]
mutations; OmimVar: 608528

[Networks]
GPI-anchor biosynthesis (nt06018)

[Diseases]
Inherited glycosylphosphatidylinositol deficiencies (H01489)

[References]
Knaus A et al. Mutations in PIGU Impair the Function of the GPI Transamidase Complex, Causing Severe Intellectual Disability, Epilepsy, and Brain Anomalies. Am J Hum Genet 105:395-402 (2019) PMID:31353022
